Candidate Homo sapiens genes, from OCR of the figure and alias matching: GABPA, NFE2L2, SEMA6A, KEAP1, FXN, ATP8A2

Caption: The Nrf2 pathway and the oxidative stress response. In response to reactive oxygen species (ROS), the Nrf2 pathway is activated when Nrf2 dissociates from KEAP1, causing translocation to the nucleus, and promotes the transcription of antioxidant and cytoprotective genes to mitigate oxidative stress. In Friedreich’s ataxia, reduced levels of Nrf2 impair this protective pathway. Coupled with increased ROS—secondary to frataxin deficiency and elevated free iron—this results in heightened oxidative and DNA damage and a diminished cellular antioxidant response. Omaveloxolone is a Nrf2 activator, which disrupts KEAP1-Nrf2 binding, preventing KEAP-1 mediated degradation of Nrf2 and allowing Nrf2 to accumulate in the nucleus. This increases the pool of free Nrf2 that can enter the nucleus and drive transcription of antioxidant and cytoprotective genes, boosting the cell’s antioxidant capacity. Created in BioRender. Chapman, L. (2026) https://BioRender.com/kylzvm0
Paper: Recent developments in Friedreich’s ataxia: a state-of-the-art review. Laura R Chapman, et al. Brain Commun. 2026;8(3). PMC13180647, F3
Pathway figure: Nrf2 pathway and the oxidative stress response
